Pathway figure: Aconiti Lateralis Radix Praeparata as Potential Anticancer Herb: Bioactive Compounds and Molecular Mechanisms
Paper: Aconiti Lateralis Radix Praeparata as Potential Anticancer Herb: Bioactive Compounds and Molecular Mechanisms. Wen Zhang, et al. Front Pharmacol. 2022;13:870282. PMC9158441, F7
Candidate Homo sapiens genes, from OCR of the figure and alias matching: HK2, PKM, LDHA, MTOR, PDK1
Candidate Mus musculus genes, from OCR of the figure and alias matching: Hk2, Pkm, Ldha, Mtor, Pdk1, bh, H20

Caption: The influence of Fuzi alkaloids on cancer energy metabolism. Fuzi regulated the energy supply of cancer cells, as well as induced cell death by inhibiting mitochondrial complex II, PI3K/AKT/mTOR pathway, HIF-1 pathway, and central carbon metabolism. The blue dotted arrow indicated the effect induced by Fuzi alkaloids.
